Organism: Homo sapiens
Source: OmniPath curated transcription factor targets (part 6 of 6)

Targets, with the resources that list them, continued:
- STN1 (STN1 subunit of CST complex): HTRIdb; PMID 20554955
- STPG4 (sperm-tail PG-rich repeat containing 4): HTRIdb; PMID 20554955
- STRADB: HTRIdb; PMID 20554955
- STRIP2: HTRIdb; PMID 20554955
- STRN3: HTRIdb; PMID 20554955
- STS: HTRIdb; PMID 20554955
- STT3B: HTRIdb; PMID 20554955
- STUM: HTRIdb; PMID 20554955
- STX11: HTRIdb; PMID 20554955
- STX16: HTRIdb; PMID 20554955
- STX18: HTRIdb; PMID 20554955
- STX19: HTRIdb; PMID 20554955
- STX3: HTRIdb; PMID 20554955
- STX5: HTRIdb; PMID 20554955
- STX6: HTRIdb; PMID 20554955
- STX7: HTRIdb; PMID 20554955
- STXBP4: HTRIdb; PMID 20554955
- STXBP5: HTRIdb; PMID 20554955
- STXBP5L: HTRIdb; PMID 20554955
- STYXL2: HTRIdb; PMID 20554955
- SUCO: HTRIdb; PMID 20554955
- SUGCT: HTRIdb; PMID 20554955
- SULF1: HTRIdb; PMID 20554955
- SULT1A3: HTRIdb; PMID 20554955
- SULT1A4: HTRIdb; PMID 20554955
- SULT1B1: HTRIdb; PMID 20554955
- SUMO1P1: HTRIdb; PMID 20554955
- SUMO4: HTRIdb; PMID 20554955
- SUN1: HTRIdb; PMID 20554955
- SUPT3H: HTRIdb; PMID 20554955
- SUPT4H1: HTRIdb; PMID 20554955
- SUPV3L1: HTRIdb; PMID 20554955
- SURF1: HTRIdb; PMID 20554955
- SURF2: HTRIdb; PMID 20554955
- SURF4: HTRIdb; PMID 20554955
- SUSD1: HTRIdb; PMID 20554955
- SUV39H1 (SUV39H1 histone lysine methyltransferase): HTRIdb; PMID 20554955
- SV2A: HTRIdb; PMID 20554955
- SV2C: HTRIdb; PMID 20554955
- SVIL: HTRIdb; PMID 20554955
- SVOPL (SVOP like): HTRIdb; PMID 20554955
- SWAP70: HTRIdb; PMID 20554955
- SWT1: HTRIdb; PMID 20554955
- SYNE1 (spectrin repeat containing nuclear envelope protein 1): HTRIdb; PMID 20554955
- SYNE2: HTRIdb; PMID 20554955
- SYNGAP1: HTRIdb; PMID 20554955
- SYNJ2: HTRIdb; PMID 20554955
- SYNJ2BP: HTRIdb; PMID 20554955
- SYNRG: HTRIdb; PMID 20554955
- SYPL1: HTRIdb; PMID 20554955
- SYT7: HTRIdb; PMID 20554955
- SYTL1: HTRIdb; PMID 20554955
- SYTL2: HTRIdb; PMID 20554955
- SYTL3: HTRIdb; PMID 20554955
- TAB2: HTRIdb; PMID 20554955
- TACC1: HTRIdb; PMID 20554955
- TAF1: HTRIdb; PMID 20554955
- TAF6: HTRIdb; PMID 20554955
- TAF6L: HTRIdb; PMID 20554955
- TAF8: HTRIdb; PMID 20554955
- TAFA1: HTRIdb; PMID 20554955
- TAFA2: HTRIdb; PMID 20554955
- TAGAP (T cell activation RhoGTPase activating protein): HTRIdb; PMID 20554955
- TANC1: HTRIdb; PMID 20554955
- TANGO6: HTRIdb; PMID 20554955
- TANK: HTRIdb; PMID 20554955
- TAP1: HTRIdb; PMID 20554955
- TAP2: HTRIdb; PMID 20554955
- TAPBPL: HTRIdb; PMID 20554955
- TAPT1: HTRIdb; PMID 20554955
- TARBP1: HTRIdb; PMID 20554955
- TARBP2: HTRIdb; PMID 20554955
- TARS3: HTRIdb; PMID 20554955
- TAS2R14: HTRIdb; PMID 20554955
- TAS2R4: HTRIdb; PMID 20554955
- TAS2R42: HTRIdb; PMID 20554955
- TAS2R5 (taste 2 receptor member 5): HTRIdb; PMID 20554955
- TASL: HTRIdb; PMID 20554955
- TBC1D1: HTRIdb; PMID 20554955
- TBC1D10A: HTRIdb; PMID 20554955
- TBC1D15: HTRIdb; PMID 20554955
- TBC1D17: HTRIdb; PMID 20554955
- TBC1D22B (TBC1 domain family member 22B): HTRIdb; PMID 20554955
- TBC1D2B (TBC1 domain family member 2B): HTRIdb; PMID 20554955
- TBC1D32: HTRIdb; PMID 20554955
- TBC1D3B: HTRIdb; PMID 20554955
- TBC1D3C: HTRIdb; PMID 20554955
- TBC1D3F: HTRIdb; PMID 20554955
- TBC1D3G (TBC1 domain family member 3G): HTRIdb; PMID 20554955
- TBC1D4: HTRIdb; PMID 20554955
- TBC1D9: HTRIdb; PMID 20554955
- TBCA: HTRIdb; PMID 20554955
- TBCEL: HTRIdb; PMID 20554955
- TBCK (TBC1 domain containing kinase): HTRIdb; PMID 20554955
- TBK1: HTRIdb; PMID 20554955
- TBL1X: HTRIdb; PMID 20554955
- TBL1XR1: HTRIdb; PMID 20554955
- TBP (TATA-box binding protein): HTRIdb; PMID 20554955
- TBX19: HTRIdb; PMID 20554955
- TBXAS1: HTRIdb; PMID 20554955
- TC2N: HTRIdb; PMID 20554955
- TCAF1: HTRIdb; PMID 20554955
- TCAF2: HTRIdb; PMID 20554955
- TCEANC2: HTRIdb; PMID 20554955
- TCF12: HTRIdb; PMID 20554955
- TCF20: HTRIdb; PMID 20554955
- TCF4: HTRIdb; PMID 20554955
- TCF7L2: HTRIdb; PMID 20554955
- TDP1: HTRIdb; PMID 20554955
- TDRD7: HTRIdb; PMID 20554955
- TEC: HTRIdb; PMID 20554955
- TENM2: HTRIdb; PMID 20554955
- TENM3: HTRIdb; PMID 20554955
- TENT4B: HTRIdb; PMID 20554955
- TENT5C: HTRIdb; PMID 20554955
- TESK2 (testis associated actin remodelling kinase 2): HTRIdb; PMID 20554955
- TESPA1: HTRIdb; PMID 20554955
- TET1: HTRIdb; PMID 20554955
- TET2: HTRIdb; PMID 20554955
- TEX14: HTRIdb; PMID 20554955
- TEX2: HTRIdb; PMID 20554955
- TFB2M: HTRIdb; PMID 20554955
- TFCP2 (transcription factor CP2): HTRIdb; PMID 20554955
- TFPI: HTRIdb; PMID 20554955
- TG: HTRIdb; PMID 20554955
- TGFB1: CollecTRI, CytReg, HTRIdb, IntAct; PMID 19797626, 27861999, 20554955
- TGFBR2: HTRIdb; PMID 20554955
- TGFBR3 (transforming growth factor beta receptor 3): HTRIdb; PMID 20554955
- TGIF1: HTRIdb; PMID 20554955
- TGS1: HTRIdb; PMID 20554955
- THADA: HTRIdb; PMID 20554955
- THAP12 (THAP domain containing 12): HTRIdb; PMID 20554955
- THAP6 (THAP domain containing 6): HTRIdb; PMID 20554955
- THAP9: HTRIdb; PMID 20554955
- THEMIS: HTRIdb; PMID 20554955
- THRA: HTRIdb; PMID 20554955
- THSD7A: HTRIdb; PMID 20554955
- THYN1: HTRIdb; PMID 20554955
- TIA1: HTRIdb; PMID 20554955
- TIAM1: HTRIdb; PMID 20554955
- TIAM2: HTRIdb; PMID 20554955
- TIE1: HTRIdb; PMID 20554955
- TIFA: HTRIdb; PMID 20554955
- TIGIT: HTRIdb; PMID 20554955
- TIMD4: HTRIdb; PMID 20554955
- TIMM9: HTRIdb; PMID 20554955
- TIPARP: HTRIdb; PMID 20554955
- TIPIN: HTRIdb; PMID 20554955
- TIPRL: HTRIdb; PMID 20554955
- TJP1: HTRIdb; PMID 20554955
- TJP2: HTRIdb; PMID 20554955
- TK2: HTRIdb; PMID 20554955
- TLCD2: HTRIdb; PMID 20554955
- TLCD5 (TLC domain containing 5): HTRIdb; PMID 20554955
- TLE1: HTRIdb; PMID 20554955
- TLE4: HTRIdb; PMID 20554955
- TLK1 (tousled like kinase 1): HTRIdb; PMID 20554955
- TLNRD1: HTRIdb; PMID 20554955
- TLR1: HTRIdb; PMID 20554955
- TLR10: CollecTRI, DoRothEA, ExTRI, HTRIdb, NTNU.Curated, TRRUST; PMID 17641056, 20554955
- TLR2 (toll like receptor 2): HTRIdb; PMID 20554955
- TM2D1: HTRIdb; PMID 20554955
- TM2D2: HTRIdb; PMID 20554955
- TM9SF3: HTRIdb; PMID 20554955
- TMBIM1: HTRIdb; PMID 20554955
- TMC5: HTRIdb; PMID 20554955
- TMCC2: HTRIdb; PMID 20554955
- TMCO2: HTRIdb; PMID 20554955
- TMEM100: HTRIdb; PMID 20554955
- TMEM106B: HTRIdb; PMID 20554955
- TMEM107: HTRIdb; PMID 20554955
- TMEM116: HTRIdb; PMID 20554955
- TMEM123: HTRIdb; PMID 20554955
- TMEM130: HTRIdb; PMID 20554955
- TMEM131: HTRIdb; PMID 20554955
- TMEM131L: HTRIdb; PMID 20554955
- TMEM132C (transmembrane protein 132C): HTRIdb; PMID 20554955
- TMEM135 (transmembrane protein 135): HTRIdb; PMID 20554955
- TMEM140: HTRIdb; PMID 20554955
- TMEM156: HTRIdb; PMID 20554955
- TMEM167A: HTRIdb; PMID 20554955
- TMEM168: HTRIdb; PMID 20554955
- TMEM169 (transmembrane protein 169): HTRIdb; PMID 20554955
- TMEM17: HTRIdb; PMID 20554955
- TMEM174 (transmembrane protein 174): HTRIdb; PMID 20554955
- TMEM179B: HTRIdb; PMID 20554955
- TMEM181: HTRIdb; PMID 20554955
- TMEM184A (transmembrane protein 184A): HTRIdb; PMID 20554955
- TMEM184B: HTRIdb; PMID 20554955
- TMEM192 (transmembrane protein 192): HTRIdb; PMID 20554955
- TMEM207: HTRIdb; PMID 20554955
- TMEM217: HTRIdb; PMID 20554955
- TMEM222: HTRIdb; PMID 20554955
- TMEM223: HTRIdb; PMID 20554955
- TMEM243: HTRIdb; PMID 20554955
- TMEM244: HTRIdb; PMID 20554955
- TMEM245: HTRIdb; PMID 20554955
- TMEM255A: HTRIdb; PMID 20554955
- TMEM260: HTRIdb; PMID 20554955
- TMEM267: HTRIdb; PMID 20554955
- TMEM50A: HTRIdb; PMID 20554955
- TMEM50B: HTRIdb; PMID 20554955
- TMEM52B (transmembrane protein 52B): HTRIdb; PMID 20554955
- TMEM59: HTRIdb; PMID 20554955
- TMEM60: HTRIdb; PMID 20554955
- TMEM63A: HTRIdb; PMID 20554955
- TMEM64: HTRIdb; PMID 20554955
- TMEM65: HTRIdb; PMID 20554955
- TMEM68: HTRIdb; PMID 20554955
- TMEM69: HTRIdb; PMID 20554955
- TMEM70: HTRIdb; PMID 20554955
- TMEM71 (transmembrane protein 71): HTRIdb; PMID 20554955
- TMEM78: HTRIdb; PMID 20554955
- TMEM88 (transmembrane protein 88): HTRIdb; PMID 20554955
- TMF1 (TATA element modulatory factor 1): HTRIdb; PMID 20554955
- TMOD1: HTRIdb; PMID 20554955
- TMOD2: HTRIdb; PMID 20554955
- TMPO: HTRIdb; PMID 20554955
- TMPRSS11D: HTRIdb; PMID 20554955
- TMPRSS11E: HTRIdb; PMID 20554955
- TMSB10: HTRIdb; PMID 20554955
- TMSB4X: HTRIdb; PMID 20554955
- TMX3: HTRIdb; PMID 20554955
- TMX4: HTRIdb; PMID 20554955
- TNF: HTRIdb; PMID 20554955
- TNFAIP3: HTRIdb; PMID 20554955
- TNFAIP8: HTRIdb; PMID 20554955
- TNFRSF10A: HTRIdb; PMID 20554955
- TNFRSF10D: HTRIdb; PMID 20554955
- TNFRSF11A: HTRIdb; PMID 20554955
- TNFRSF13B: HTRIdb; PMID 20554955
- TNFRSF1B: HTRIdb; PMID 20554955
- TNFRSF8: HTRIdb; PMID 20554955
- TNFSF10: HTRIdb; PMID 20554955
- TNFSF12: HTRIdb; PMID 20554955
- TNFSF13 (TNF superfamily member 13): HTRIdb; PMID 20554955
- TNFSF14: HTRIdb; PMID 20554955
- TNFSF4: HTRIdb; PMID 20554955
- TNFSF8: HTRIdb; PMID 20554955
- TNIK: HTRIdb; PMID 20554955
- TNIP1: HTRIdb; PMID 20554955
- TNIP3: HTRIdb; PMID 20554955
- TNKS2: HTRIdb; PMID 20554955
- TNNI3K: HTRIdb; PMID 20554955
- TNPO1 (transportin 1): HTRIdb; PMID 20554955
- TNPO3: HTRIdb; PMID 20554955
- TNR: HTRIdb; PMID 20554955
- TNRC6B: HTRIdb; PMID 20554955
- TNS4: HTRIdb; PMID 20554955
- TNXB: HTRIdb; PMID 20554955
- TOB1: HTRIdb; PMID 20554955
- TOGARAM1: HTRIdb; PMID 20554955
- TOGARAM2: HTRIdb; PMID 20554955
- TOMM20L: HTRIdb; PMID 20554955
- TOMM34: HTRIdb; PMID 20554955
- TOP1: HTRIdb; PMID 20554955
- TOP3A: HTRIdb; PMID 20554955
- TOPORS: HTRIdb; PMID 20554955
- TOX: HTRIdb; PMID 20554955
- TOX2: HTRIdb; PMID 20554955
- TP53: HTRIdb; PMID 20554955
- TP53BP2: HTRIdb; PMID 20554955
- TP53INP1: HTRIdb; PMID 20554955
- TP63 (tumor protein p63): HTRIdb; PMID 20554955
- TPK1: HTRIdb; PMID 20554955
- TPM1: HTRIdb; PMID 20554955
- TPM3: HTRIdb; PMID 20554955
- TPM4: HTRIdb; PMID 20554955
- TPMT: HTRIdb; PMID 20554955
- TPO: HTRIdb; PMID 20554955
- TPP2: HTRIdb; PMID 20554955
- TPRG1: HTRIdb; PMID 20554955
- TPT1: HTRIdb; PMID 20554955
- TRA2A: HTRIdb; PMID 20554955
- TRA2B: HTRIdb; PMID 20554955
- TRABD2A: HTRIdb; PMID 20554955
- TRAC: HTRIdb; PMID 20554955
- TRADD: HTRIdb; PMID 20554955
- TRAF1: HTRIdb; PMID 20554955
- TRAF3: HTRIdb; PMID 20554955
- TRAF3IP3: HTRIdb; PMID 20554955
- TRAF5: HTRIdb; PMID 20554955
- TRAFD1: HTRIdb; PMID 20554955
- TRAJ3: HTRIdb; PMID 20554955
- TRAJ31: HTRIdb; PMID 20554955
- TRAJ42: HTRIdb; PMID 20554955
- TRAK2 (trafficking kinesin protein 2): HTRIdb; PMID 20554955
- TRANK1 (tetratricopeptide repeat and ankyrin repeat containing 1): HTRIdb; PMID 20554955
- TRAPPC10: HTRIdb; PMID 20554955
- TRAT1: HTRIdb; PMID 20554955
- TRAV12-2: HTRIdb; PMID 20554955
- TRAV13-1: HTRIdb; PMID 20554955
- TRAV13-2: HTRIdb; PMID 20554955
- TRAV14DV4: HTRIdb; PMID 20554955
- TRAV20: HTRIdb; PMID 20554955
- TRAV21: HTRIdb; PMID 20554955
- TRAV22: HTRIdb; PMID 20554955
- TRAV23DV6 (T cell receptor alpha variable 23/delta variable 6): HTRIdb; PMID 20554955
- TRAV24: HTRIdb; PMID 20554955
- TRAV25: HTRIdb; PMID 20554955
- TRAV26-1 (T cell receptor alpha variable 26-1): HTRIdb; PMID 20554955
- TRAV8-4: HTRIdb; PMID 20554955
- TRAV9-2: HTRIdb; PMID 20554955
- TRBC1: HTRIdb; PMID 20554955
- TRBC2: HTRIdb; PMID 20554955
- TRBD1: HTRIdb; PMID 20554955
- TRBJ1-1: HTRIdb; PMID 20554955
- TRBJ1-2: HTRIdb; PMID 20554955
- TRBJ1-3: HTRIdb; PMID 20554955
- TRBJ1-4: HTRIdb; PMID 20554955
- TRBJ1-5 (T cell receptor beta joining 1-5): HTRIdb; PMID 20554955
- TRBJ1-6: HTRIdb; PMID 20554955
- TRBJ2-1: HTRIdb; PMID 20554955
- TRBJ2-2: HTRIdb; PMID 20554955
- TRBJ2-3: HTRIdb; PMID 20554955
- TRBJ2-4: HTRIdb; PMID 20554955
- TRBJ2-5: HTRIdb; PMID 20554955
- TRBJ2-6: HTRIdb; PMID 20554955
- TRBJ2-7: HTRIdb; PMID 20554955
- TRBV14 (T cell receptor beta variable 14): HTRIdb; PMID 20554955
- TRBV16: HTRIdb; PMID 20554955
- TRBV17: HTRIdb; PMID 20554955
- TRBV18: HTRIdb; PMID 20554955
- TRBV19: HTRIdb; PMID 20554955
- TRBV3-1: HTRIdb; PMID 20554955
- TRBV30: HTRIdb; PMID 20554955
- TRBV4-2: HTRIdb; PMID 20554955
- TRBV5-1: HTRIdb; PMID 20554955
- TRBV5-4: HTRIdb; PMID 20554955
- TRBV6-1: HTRIdb; PMID 20554955
- TRBV6-2: HTRIdb; PMID 20554955
- TRBV7-1: HTRIdb; PMID 20554955
- TRBV7-2: HTRIdb; PMID 20554955
- TRDC: HTRIdb; PMID 20554955
- TRDMT1: HTRIdb; PMID 20554955
- TRDV1: HTRIdb; PMID 20554955
- TRDV2: HTRIdb; PMID 20554955
- TRDV3 (T cell receptor delta variable 3): HTRIdb; PMID 20554955
- TREML2: HTRIdb; PMID 20554955
- TRERF1: HTRIdb; PMID 20554955
- TRGC2: HTRIdb; PMID 20554955
- TRGV1 (T cell receptor gamma variable 1 (non-functional)): HTRIdb; PMID 20554955
- TRGV2: HTRIdb; PMID 20554955
- TRGV3: HTRIdb; PMID 20554955
- TRGV4: HTRIdb; PMID 20554955
- TRGV5: HTRIdb; PMID 20554955
- TRHDE: HTRIdb; PMID 20554955
- TRIB1: HTRIdb; PMID 20554955
- TRIM14: HTRIdb; PMID 20554955
- TRIM16: HTRIdb; PMID 20554955
- TRIM2: HTRIdb; PMID 20554955
- TRIM22: HTRIdb; PMID 20554955
- TRIM27: HTRIdb; PMID 20554955
- TRIM33: HTRIdb; PMID 20554955
- TRIM38: HTRIdb; PMID 20554955
- TRIM5 (tripartite motif containing 5): HTRIdb; PMID 20554955
- TRIM59: HTRIdb; PMID 20554955
- TRIM69: HTRIdb; PMID 20554955
- TRIO: HTRIdb; PMID 20554955
- TRIP12: HTRIdb; PMID 20554955
- TRIP4 (thyroid hormone receptor interactor 4): HTRIdb; PMID 20554955
- TRMO: HTRIdb; PMID 20554955
- TRMT13: HTRIdb; PMID 20554955
- TRPA1: HTRIdb; PMID 20554955
- TRPC4: HTRIdb; PMID 20554955
- TRPM3 (transient receptor potential cation channel subfamily M member 3): HTRIdb; PMID 20554955
- TRPS1: HTRIdb; PMID 20554955
- TRRAP: HTRIdb; PMID 20554955
- TRUB1: HTRIdb; PMID 20554955
- TRUB2: HTRIdb; PMID 20554955
- TSC22D2: HTRIdb; PMID 20554955
- TSHB: HTRIdb; PMID 20554955
- TSHR: HTRIdb; PMID 20554955
- TSHZ1 (teashirt zinc finger homeobox 1): HTRIdb; PMID 20554955
- TSHZ2: HTRIdb; PMID 20554955
- TSLIG1: HTRIdb; PMID 20554955
- TSLIG3A: HTRIdb; PMID 20554955
- TSLIG3B: HTRIdb; PMID 20554955
- TSNAX: HTRIdb; PMID 20554955
- TSPAN14: HTRIdb; PMID 20554955
- TSPAN2: HTRIdb; PMID 20554955
- TSPAN5: HTRIdb; PMID 20554955
- TSPEAR: HTRIdb; PMID 20554955
- TSPOAP1: HTRIdb; PMID 20554955
- TTC13: HTRIdb; PMID 20554955
- TTC21B (tetratricopeptide repeat domain 21B): HTRIdb; PMID 20554955
- TTC32 (tetratricopeptide repeat domain 32): HTRIdb; PMID 20554955
- TTC39B: HTRIdb; PMID 20554955
- TTC39C: HTRIdb; PMID 20554955
- TTC41P: HTRIdb; PMID 20554955
- TTC7A (tetratricopeptide repeat domain 7A): HTRIdb; PMID 20554955
- TTC9: HTRIdb; PMID 20554955
- TTC9C: HTRIdb; PMID 20554955
- TTF1: HTRIdb; PMID 20554955
- TTF2: HTRIdb; PMID 20554955
- TTL (tubulin tyrosine ligase): HTRIdb; PMID 20554955
- TTN (titin): HTRIdb; PMID 20554955
- TUBB: HTRIdb; PMID 20554955
- TUBD1: HTRIdb; PMID 20554955
- TUBG2: HTRIdb; PMID 20554955
- TULP4: HTRIdb; PMID 20554955
- TUT1: HTRIdb; PMID 20554955
- TUT4: HTRIdb; PMID 20554955
- TUT7: HTRIdb; PMID 20554955
- TVP23C: HTRIdb; PMID 20554955
- TXK: HTRIdb; PMID 20554955
- TXLNB: HTRIdb; PMID 20554955
- TXN: HTRIdb; PMID 20554955
- TXNDC11 (thioredoxin domain containing 11): HTRIdb; PMID 20554955
- TXNDC12: HTRIdb; PMID 20554955
- TXNDC16: HTRIdb; PMID 20554955
- TXNIP: HTRIdb; PMID 20554955
- TXNRD1: HTRIdb; PMID 20554955
- UACA: HTRIdb; PMID 20554955
- UBA3 (ubiquitin like modifier activating enzyme 3): HTRIdb; PMID 20554955
- UBAC1: HTRIdb; PMID 20554955
- UBAC2: HTRIdb; PMID 20554955
- UBALD2: HTRIdb; PMID 20554955
- UBASH3A (ubiquitin associated and SH3 domain containing A): HTRIdb; PMID 20554955
- UBASH3B: HTRIdb; PMID 20554955
- UBC (ubiquitin C): HTRIdb; PMID 20554955
- UBE2D2: HTRIdb; PMID 20554955
- UBE2D3: HTRIdb; PMID 20554955
- UBE2E3: HTRIdb; PMID 20554955
- UBE2G1 (ubiquitin conjugating enzyme E2 G1): HTRIdb; PMID 20554955
- UBE2H: HTRIdb; PMID 20554955
- UBE2J1 (ubiquitin conjugating enzyme E2 J1): HTRIdb; PMID 20554955
- UBE2K: HTRIdb; PMID 20554955
- UBE2R2: HTRIdb; PMID 20554955
- UBE2W: HTRIdb; PMID 20554955
- UBL3: HTRIdb; PMID 20554955
- UBQLN1: HTRIdb; PMID 20554955
- UBR2: HTRIdb; PMID 20554955
- UBR5: HTRIdb; PMID 20554955
- UBTD2 (ubiquitin domain containing 2): HTRIdb; PMID 20554955
- UBXN1: HTRIdb; PMID 20554955
- UBXN10: HTRIdb; PMID 20554955
- UBXN11: HTRIdb; PMID 20554955
- UCP2 (uncoupling protein 2): HTRIdb; PMID 20554955
- UCP3: HTRIdb; PMID 20554955
- UFC1: HTRIdb; PMID 20554955
- UFD1: HTRIdb; PMID 20554955
- UFM1: HTRIdb; PMID 20554955
- UFSP2: HTRIdb; PMID 20554955
- UGCG: HTRIdb; PMID 20554955
- UGP2: HTRIdb; PMID 20554955
- UHRF2: HTRIdb; PMID 20554955
- ULK4: HTRIdb; PMID 20554955
- UMODL1: HTRIdb; PMID 20554955
- UNC45A: HTRIdb; PMID 20554955
- UNC5C: HTRIdb; PMID 20554955
- UNC5D: HTRIdb; PMID 20554955
- UNC79: HTRIdb; PMID 20554955
- UNK: HTRIdb; PMID 20554955
- UPP1 (uridine phosphorylase 1): HTRIdb; PMID 20554955
- UQCC3: HTRIdb; PMID 20554955
- UROD: HTRIdb; PMID 20554955
- USF3: HTRIdb; PMID 20554955
- USP1: HTRIdb; PMID 20554955
- USP15 (ubiquitin specific peptidase 15): HTRIdb; PMID 20554955
- USP20 (ubiquitin specific peptidase 20): HTRIdb; PMID 20554955
- USP21: CollecTRI, DoRothEA, ExTRI, HTRIdb, NTNU.Curated, TRRUST; PMID 23395819, 20554955
- USP22: HTRIdb; PMID 20554955
- USP24: HTRIdb; PMID 20554955
- USP25: HTRIdb; PMID 20554955
- USP3: HTRIdb; PMID 20554955
- USP32: HTRIdb; PMID 20554955
- USP35: HTRIdb; PMID 20554955
- USP36: HTRIdb; PMID 20554955
- USP37: HTRIdb; PMID 20554955
- USP42: HTRIdb; PMID 20554955
- USP44: HTRIdb; PMID 20554955
- USP45: HTRIdb; PMID 20554955
- USP46: HTRIdb; PMID 20554955
- USP49: HTRIdb; PMID 20554955
- USP54: HTRIdb; PMID 20554955
- USP7: HTRIdb; PMID 20554955
- USPL1: HTRIdb; PMID 20554955
- UST: HTRIdb; PMID 20554955
- UTRN: HTRIdb; PMID 20554955
- UTS2B: HTRIdb; PMID 20554955
- UVRAG: HTRIdb; PMID 20554955
- UXS1: HTRIdb; PMID 20554955
- VAMP1: HTRIdb; PMID 20554955
- VAMP2: HTRIdb; PMID 20554955
- VAMP4: HTRIdb; PMID 20554955
- VANGL2: HTRIdb; PMID 20554955
- VAPA: HTRIdb; PMID 20554955
- VAPB: HTRIdb; PMID 20554955
- VAV3: HTRIdb; PMID 20554955
- VCAM1: HTRIdb; PMID 20554955
- VCF2: HTRIdb; PMID 20554955
- VCL: HTRIdb; PMID 20554955
- VCPIP1: HTRIdb; PMID 20554955
- VDAC1: HTRIdb; PMID 20554955
- VEPH1: HTRIdb; PMID 20554955
- VGLL4: HTRIdb; PMID 20554955
- VIM: HTRIdb; PMID 20554955
- VIPR1 (vasoactive intestinal peptide receptor 1): HTRIdb; PMID 20554955
- VIRMA: HTRIdb; PMID 20554955
- VKORC1: HTRIdb; PMID 20554955
- VMP1: HTRIdb; PMID 20554955
- VNN2: HTRIdb; PMID 20554955
- VOPP1: HTRIdb; PMID 20554955
- VPS11 (VPS11 core subunit of CORVET and HOPS complexes): HTRIdb; PMID 20554955
- VPS13B: HTRIdb; PMID 20554955
- VPS13C: HTRIdb; PMID 20554955
- VPS13D: HTRIdb; PMID 20554955
- VPS37B: HTRIdb; PMID 20554955
- VPS41: HTRIdb; PMID 20554955
- VPS45: HTRIdb; PMID 20554955
- VPS52: HTRIdb; PMID 20554955
- VPS54: HTRIdb; PMID 20554955
- VPS8: HTRIdb; PMID 20554955
- VSIG4: HTRIdb; PMID 20554955
- VTI1A: HTRIdb; PMID 20554955
- VWA8: HTRIdb; PMID 20554955
- VWF: HTRIdb; PMID 20554955
- VXN: HTRIdb; PMID 20554955
- WASF2: HTRIdb; PMID 20554955
- WASH2P: HTRIdb; PMID 20554955
- WASH3P: HTRIdb; PMID 20554955
- WASHC4: HTRIdb; PMID 20554955
- WASHC5 (WASH complex subunit 5): HTRIdb; PMID 20554955
- WASL: HTRIdb; PMID 20554955
- WDFY1: HTRIdb; PMID 20554955
- WDFY2: HTRIdb; PMID 20554955
- WDFY4: HTRIdb; PMID 20554955
- WDR11: HTRIdb; PMID 20554955
- WDR12: HTRIdb; PMID 20554955
- WDR25: HTRIdb; PMID 20554955
- WDR26: HTRIdb; PMID 20554955
- WDR33: HTRIdb; PMID 20554955
- WDR35: HTRIdb; PMID 20554955
- WDR37: HTRIdb; PMID 20554955
- WDR44: HTRIdb; PMID 20554955
- WDR46: HTRIdb; PMID 20554955
- WDR48 (WD repeat domain 48): HTRIdb; PMID 20554955
- WDR7 (WD repeat domain 7): HTRIdb; PMID 20554955
- WDR70: HTRIdb; PMID 20554955
- WDR74 (WD repeat domain 74): HTRIdb; PMID 20554955
- WDR77 (WD repeat domain 77): HTRIdb; PMID 20554955
- WDR81: HTRIdb; PMID 20554955
- WDR82: HTRIdb; PMID 20554955
- WDR83 (WD repeat domain 83): HTRIdb; PMID 20554955
- WDR83OS (WD repeat domain 83 opposite strand): HTRIdb; PMID 20554955
- WDR89: HTRIdb; PMID 20554955
- WDSUB1: HTRIdb; PMID 20554955
- WEE1 (WEE1 G2 checkpoint kinase): HTRIdb; PMID 20554955
- WHAMM: HTRIdb; PMID 20554955
- WHAMMP3: HTRIdb; PMID 20554955
- WHRN: HTRIdb; PMID 20554955
- WIPF1: HTRIdb; PMID 20554955
- WIPI1: HTRIdb; PMID 20554955
- WLS: HTRIdb; PMID 20554955
- WNK1: HTRIdb; PMID 20554955
- WRAP53: HTRIdb; PMID 20554955
- WRN: HTRIdb; PMID 20554955
- WSB1: HTRIdb; PMID 20554955
- WWC3: HTRIdb; PMID 20554955
- WWOX: HTRIdb; PMID 20554955
- WWP1: HTRIdb; PMID 20554955
- XBP1: HTRIdb; PMID 20554955
- XDH: HTRIdb; PMID 20554955
- XPO1: HTRIdb; PMID 20554955
- XPO6: HTRIdb; PMID 20554955
- XPO7: HTRIdb; PMID 20554955
- XPOT: HTRIdb; PMID 20554955
- XPR1: HTRIdb; PMID 20554955
- XRCC4: HTRIdb; PMID 20554955
- XRCC5: HTRIdb; PMID 20554955
- XRN2 (5'-3' exoribonuclease 2): HTRIdb; PMID 20554955
- XTBD1: HTRIdb; PMID 20554955
- XYLT1: HTRIdb; PMID 20554955
- YAE1: HTRIdb; PMID 20554955
- YARS1: HTRIdb; PMID 20554955
- YBX3: HTRIdb; PMID 20554955
- YES1: HTRIdb; PMID 20554955
- YIPF1: HTRIdb; PMID 20554955
- YIPF4: HTRIdb; PMID 20554955
- YIPF5: HTRIdb; PMID 20554955
- YJU2: HTRIdb; PMID 20554955
- YOD1: HTRIdb; PMID 20554955
- YPEL1: HTRIdb; PMID 20554955
- YPEL2: HTRIdb; PMID 20554955
- YTHDF3: HTRIdb; PMID 20554955
- YWHAB (tyrosine 3-monooxygenase/tryptophan 5-monooxygenase activation protein beta): HTRIdb; PMID 20554955
- YWHAQ: HTRIdb; PMID 20554955
- YY1: HTRIdb; PMID 20554955
- ZBED2 (zinc finger BED-type containing 2): HTRIdb; PMID 20554955
- ZBP1: HTRIdb; PMID 20554955
- ZBTB1: HTRIdb; PMID 20554955
- ZBTB12: HTRIdb; PMID 20554955
- ZBTB16: HTRIdb; PMID 20554955
- ZBTB17: HTRIdb; PMID 20554955
- ZBTB18: HTRIdb; PMID 20554955
- ZBTB2: HTRIdb; PMID 20554955
- ZBTB20: HTRIdb; PMID 20554955
- ZBTB21 (zinc finger and BTB domain containing 21): HTRIdb; PMID 20554955
- ZBTB25: HTRIdb; PMID 20554955
- ZBTB3: HTRIdb; PMID 20554955
- ZBTB32: HTRIdb; PMID 20554955
- ZBTB33: HTRIdb; PMID 20554955
- ZBTB38: HTRIdb; PMID 20554955
- ZBTB41: HTRIdb; PMID 20554955
- ZBTB5: HTRIdb; PMID 20554955
- ZC3H10 (zinc finger CCCH-type containing 10): HTRIdb; PMID 20554955
- ZC3H12D: HTRIdb; PMID 20554955
- ZC3H13: HTRIdb; PMID 20554955
- ZC3H3: HTRIdb; PMID 20554955
- ZC3H4: HTRIdb; PMID 20554955
- ZC3H7A: HTRIdb; PMID 20554955
- ZC3HAV1: HTRIdb; PMID 20554955
- ZC3HAV1L: HTRIdb; PMID 20554955
- ZCCHC14: HTRIdb; PMID 20554955
- ZCCHC2 (zinc finger CCHC-type containing 2): HTRIdb; PMID 20554955
- ZCCHC3: HTRIdb; PMID 20554955
- ZCCHC7: HTRIdb; PMID 20554955
- ZDHHC14: HTRIdb; PMID 20554955
- ZDHHC19: HTRIdb; PMID 20554955
- ZDHHC2: HTRIdb; PMID 20554955
- ZDHHC20: HTRIdb; PMID 20554955
- ZDHHC23: HTRIdb; PMID 20554955
- ZEB1: HTRIdb; PMID 20554955
- ZEB2: HTRIdb; PMID 20554955
- ZFAND5 (zinc finger AN1-type containing 5): HTRIdb; PMID 20554955
- ZFAND6: HTRIdb; PMID 20554955
- ZFP36L1: HTRIdb; PMID 20554955
- ZFP36L2: HTRIdb; PMID 20554955
- ZFP64: HTRIdb; PMID 20554955
- ZFP91: HTRIdb; PMID 20554955
- ZFPM2: HTRIdb; PMID 20554955
- ZFX: HTRIdb; PMID 20554955
- ZFYVE1: HTRIdb; PMID 20554955
- ZFYVE28: HTRIdb; PMID 20554955
- ZGRF1: HTRIdb; PMID 20554955
- ZIC2 (Zic family zinc finger 2): HTRIdb; PMID 20554955
- ZKSCAN8: HTRIdb; PMID 20554955
- ZMAT3 (zinc finger matrin-type 3): HTRIdb; PMID 20554955
- ZMIZ1: HTRIdb; PMID 20554955
- ZMPSTE24: HTRIdb; PMID 20554955
- ZMYM4: HTRIdb; PMID 20554955
- ZMYM6: HTRIdb; PMID 20554955
- ZMYND8: HTRIdb; PMID 20554955
- ZNF180: HTRIdb; PMID 20554955
- ZNF184 (zinc finger protein 184): HTRIdb; PMID 20554955
- ZNF202: HTRIdb; PMID 20554955
- ZNF205 (zinc finger protein 205): CollecTRI, DoRothEA, TRRUST; PMID 22306510
- ZNF207 (zinc finger protein 207): HTRIdb; PMID 20554955
- ZNF217: HTRIdb; PMID 20554955
- ZNF267: HTRIdb; PMID 20554955
- ZNF280C: HTRIdb; PMID 20554955
- ZNF292: HTRIdb; PMID 20554955
- ZNF295-AS1: HTRIdb; PMID 20554955
- ZNF30: HTRIdb; PMID 20554955
- ZNF318: HTRIdb; PMID 20554955
- ZNF326: HTRIdb; PMID 20554955
- ZNF345: HTRIdb; PMID 20554955
- ZNF358: HTRIdb; PMID 20554955
- ZNF365: HTRIdb; PMID 20554955
- ZNF384: HTRIdb; PMID 20554955
- ZNF407: HTRIdb; PMID 20554955
- ZNF436: HTRIdb; PMID 20554955
- ZNF438: HTRIdb; PMID 20554955
- ZNF445: HTRIdb; PMID 20554955
- ZNF451: HTRIdb; PMID 20554955
- ZNF516: HTRIdb; PMID 20554955
- ZNF592 (zinc finger protein 592): HTRIdb; PMID 20554955
- ZNF596: HTRIdb; PMID 20554955
- ZNF608: HTRIdb; PMID 20554955
- ZNF609: HTRIdb; PMID 20554955
- ZNF638: HTRIdb; PMID 20554955
- ZNF644 (zinc finger protein 644): HTRIdb; PMID 20554955
- ZNF646: HTRIdb; PMID 20554955
- ZNF652 (zinc finger protein 652): HTRIdb; PMID 20554955
- ZNF658: HTRIdb; PMID 20554955
- ZNF668: HTRIdb; PMID 20554955
- ZNF687: HTRIdb; PMID 20554955
- ZNF704: HTRIdb; PMID 20554955
- ZNF705A (zinc finger protein 705A): HTRIdb; PMID 20554955
- ZNF706: HTRIdb; PMID 20554955
- ZNF740: HTRIdb; PMID 20554955
- ZNF770: HTRIdb; PMID 20554955
- ZNF774: HTRIdb; PMID 20554955
- ZNF790: HTRIdb; PMID 20554955
- ZNF792: HTRIdb; PMID 20554955
- ZNF80: HTRIdb; PMID 20554955
- ZNF821: HTRIdb; PMID 20554955
- ZNF827: HTRIdb; PMID 20554955
- ZNF831: HTRIdb; PMID 20554955
- ZNF852: HTRIdb; PMID 20554955
- ZNF860: HTRIdb; PMID 20554955
- ZNG1A: HTRIdb; PMID 20554955
- ZNG1B: HTRIdb; PMID 20554955
- ZNG1C: HTRIdb; PMID 20554955
- ZNG1E: HTRIdb; PMID 20554955
- ZNG1F: HTRIdb; PMID 20554955
- ZNRF2: HTRIdb; PMID 20554955
- ZNRF3: HTRIdb; PMID 20554955
- ZPBP2: HTRIdb; PMID 20554955
- ZPLD1: HTRIdb; PMID 20554955
- ZRANB2: HTRIdb; PMID 20554955
- ZRSR2P1: HTRIdb; PMID 20554955
- ZSCAN10 (zinc finger and SCAN domain containing 10): HTRIdb; PMID 20554955
- ZSCAN16: HTRIdb; PMID 20554955
- ZSWIM5: HTRIdb; PMID 20554955
- ZSWIM7: HTRIdb; PMID 20554955
- ZW10: HTRIdb; PMID 20554955
- ZWILCH: HTRIdb; PMID 20554955

Transcription factor: FOXP3 (forkhead box P3)
